1,6-anhydro-N-acetylmuramate degradation in Psychrobacter arcticus (strain DSM 17307 / VKM B-2377 / 273-4)

Class: Amino-sugar metabolism

Member: Anhydro-N-acetylmuramic acid kinase, gene anmK (Psyc_1971), UniProt Q4FQ90, EC 2.7.1.170
  1,6-anhydro-N-acetyl-beta-muramate + ATP + H2O = N-acetyl-D-muramate 6-phosphate + ADP + H(+) [RHEA:24952]
  Function: Catalyzes the specific phosphorylation of 1,6-anhydro-N-acetylmuramic acid (anhMurNAc) with the simultaneous cleavage of the 1,6-anhydro ring, generating MurNAc-6-P. Is required for the utilization of anhMurNAc either imported from the medium or derived from its own cell wall murein, and thus plays a role in cell wall recycling.
  Evidence for the pathway: by sequence model
